Organism: Homo sapiens

Regulation collected from pathway and interaction resources:
[this gene product] ([this gene product]) activates (majority of sources) or inhibits [this gene product] [HINT, HPRD, HPRD-phos, InnateDB, Kinexus, NetPath, PhosphoSite, SIGNOR, dbPTM, iPTMnet, phosphoELM; PMID 10629052, 15121872, 23540648, 23541670, 25552479, 26258521, 28947151, 29852068, 30145050, 31609613, 33291717, 35842205, 19901323, 9391116, 15592455, 17203969, 18250158, 10856136, 10875931, 11349123, 12200137, 12207328, 17537734, 7499365, 7662955, 7693677, 7973659, 9233603, 26124282, 15831699, 19369195]
SOCS1 (Suppressor of cytokine signaling 1) inhibits [this gene product] [BioGRID, HPRD, NCI-PID, SIGNOR, Wang; PMID 27144517, 11133764, 10201892, 10950967, 12459556, 1948049, 7822337, 7973658, 8134361, 8458387, 8624802, 9380721, 9799097, 21508344]
SOCS5 (Suppressor of cytokine signaling 5) inhibits [this gene product] [NCI-PID, Wang; PMID 12242343, 12459556, 1948049, 7822337, 7973658, 8134361, 8458387, 8624802, 9380721, 9799097]
IL2RG (Cytokine receptor common subunit gamma) activates [this gene product] [Cui2007, DIP, HINT, HPRD, InnateDB, KEGG-MEDICUS, NetPath, SIGNOR, SPIKE, SignaLink3, Wang; PMID 7973658, 10629052, 7973657, 10856136, 15621723, 7973659, 18445337, 16189514, 23331499]
JAK1 (Tyrosine-protein kinase JAK1) activates [this gene product] [BioGRID, Cui2007, HINT, HPRD, InnateDB, PhosphoPoint, SIGNOR, SignaLink3, Wang; PMID 12207328, 32001089, 12559972, 9553136, 17259970, 10825200, 23331499]
CXCR4 (C-X-C chemokine receptor type 4) activates [this gene product] [HPRD, InnateDB, SPIKE, TCRcuration, Wang; PMID 10506573, 16189514, 11406370, 12495636, 17169327, 23109003]
IL2RB (Interleukin-2 receptor subunit beta) activates [this gene product] [HPRD, InnateDB, KEGG-MEDICUS, NetPath, SPIKE; PMID 10825200, 7973659, 9553136, 7973657, 7693677, 16189514]
CCR5 (C-C chemokine receptor type 5) activates [this gene product] [TCRcuration, Wang; PMID 11406370, 12495636, 17169327, 23109003]
IL4R (Interleukin-4 receptor subunit alpha) activates [this gene product] [HPRD, InnateDB, NetPath, SPIKE, SignaLink3, Wang; PMID 7538655, 12207328, 17312100, 23331499]
IL7R (Interleukin-7 receptor subunit alpha) activates [this gene product] [HPRD, InnateDB, NetPath, SPIKE, Wang; PMID 15996891, 7481769, 20167604, 7535338]
LCK (Tyrosine-protein kinase Lck) inhibits [this gene product] [HPRD, NetworKIN, RLIMS-P, SPIKE, Wang; PMID 11278738, 17570479, 10889465, 16189514]
PTPN2 (Tyrosine-protein phosphatase non-receptor type 2) activates (majority of sources) or inhibits [this gene product] [DEPOD, HPRD, NCI-PID, SIGNOR, SignaLink3, Wang; PMID 11909529, 15588985, 15780598, 23331499]
PTPN6 (Tyrosine-protein phosphatase non-receptor type 6) activates (majority of sources) or inhibits [this gene product] [HPRD, SIGNOR, SPIKE, SignaLink3, Wang; PMID 9520455, 11021818, 18988627, 23331499]
STAT5A (Signal transducer and activator of transcription 5A) inhibits [this gene product] [BioGRID, HINT, HPRD, SPIKE, Wang; PMID 18250158, 10037026, 9047382, 16189514]
PTPRC (Receptor-type tyrosine-protein phosphatase C) activates (majority of sources) or inhibits [this gene product] [DEPOD, HPRD, SIGNOR, SignaLink3; PMID 11994288, 11201744, 23331499]
SOCS3 (Suppressor of cytokine signaling 3) inhibits [this gene product] [HPRD, InnateDB, SIGNOR, Wang; PMID 10373548, 15385932, 21508344]
STAM (Signal transducing adapter molecule 1) activates [this gene product] [HPRD, NetPath, SPIKE, Wang; PMID 10899310, 9133424, 16189514]
IL21R (Interleukin-21 receptor) activates [this gene product] [SIGNOR, SignaLink3, Wang; PMID 12093291, 23331499]
IL9R (Interleukin-9 receptor) activates [this gene product] [SignaLink3, Wang; PMID 23331499, 9535918]
JAK2 (Tyrosine-protein kinase JAK2) acts on [this gene product] [HPRD, InnateDB, PhosphoPoint; PMID 11585385, 12207328]
PTPN11 (Tyrosine-protein phosphatase non-receptor type 11) activates [this gene product] [SignaLink3; PMID 23331499, 8766559]
ALK (ALK tyrosine kinase receptor) activates [this gene product] [BioGRID, HPRD, KEGG, PhosphoPoint; PMID 11850821]
ERBB3 (Receptor tyrosine-protein kinase erbB-3) acts on [this gene product] [DOMINO, PhosphoPoint, SPIKE; PMID 16273093]
FES (Tyrosine-protein kinase Fes/Fps) acts on [this gene product] [HPRD, PhosphoPoint, Wang; PMID 11160325]
IL15RA (Interleukin-15 receptor subunit alpha) activates [this gene product] [SIGNOR, Wang; PMID 30029643]
IL2 (Interleukin-2) acts on [this gene product] [Sparser, Wang; PMID 35192696]
LEPR (Leptin receptor) activates [this gene product] [NetPath, Wang; PMID 11585385]
Signalling regulators without a cited paper, each activates [this gene product]: ACVRL1 [KEGG]; CCR1, CCR10, CCR2, CCR3, CCR4, CCR6, CCR7, CCR8, CCR9, CNTFR, CRLF2, CSF2RA, CSF2RB, CSF3R, CX3CR1, CXCR1, CXCR2, CXCR3, CXCR5, CXCR6, EPOR, GHR, IFNLR1, IL10RA, IL10RB, IL11RA, IL12RB1, IL12RB2, IL13, IL13RA1, IL13RA2, IL15, IL20RA, IL20RB, IL22RA1, IL22RA2, IL23R, IL2RA, IL3RA, IL5RA, IL6, IL6R, IL6ST, IL9, LIFR, MPL, NR0B2, OSMR, PRLR, RHOA, XCR1 [Wang]; IFNAR1, IFNAR2, IFNGR1, IFNGR2 [KEGG-MEDICUS, Wang]
Signalling regulators without a cited paper, each inhibits [this gene product]: CBL, CBLB, CBLC, CISH, SOCS2, SOCS4, SOCS7 [Wang]
STAT3 (Signal transducer and activator of transcription 3) induces transcription of [this gene product] [ARACNe-GTEx, ExTRI, NTNU.Curated, RegNetwork, TRED, DoRothEA confidence D; PMID 14976041, 16518416]
ETS1 (Protein C-ets-1) induces transcription of [this gene product] [ARACNe-GTEx, DoRothEA-A, HTRI, HTRIdb, PAZAR, RegNetwork, TRED, DoRothEA confidence A; PMID 12794134]
ETS2 (Protein C-ets-2) induces transcription of [this gene product] [DoRothEA-A, HTRI, HTRIdb, RegNetwork, TRED, DoRothEA confidence A; PMID 12794134]
71748056 inhibits [this gene product] [SIGNOR; PMID 24556163]
Small molecules without a cited paper, each acts on [this gene product]: 216239, 25126798, 25141092, 49803313, 5743, 9829523 [CancerDrugsDB]
Phosphorylation at Thr8 by [this gene product] [KEA; PMID 17203969]
Phosphorylation at Tyr785 by [this gene product] [HPRD, KEA, PhosphoSite, SIGNOR, phosphoELM; PMID 15121872, 15592455, 18250158]
Phosphorylation at Tyr904 by [this gene product] [KEA, PhosphoSite, SIGNOR; PMID 18250158]
Phosphorylation at Tyr939 by [this gene product] [KEA, PhosphoSite, SIGNOR; PMID 18250158]
Phosphorylation at Tyr980 by [this gene product] [HPRD, KEA, PhosphoSite, SIGNOR, phosphoELM; PMID 19901323, 9391116]
Phosphorylation at Tyr981 by [this gene product] [HPRD, KEA, PhosphoSite, RLIMS-P, SIGNOR, phosphoELM; PMID 19901323, 9391116]
Binding partners, no direction known: IKBKG [InnateDB, Lit-BM-17; PMID 20098747]; MAGED2 [HINT, IntAct; PMID 25852190, 32707033]; NAP1L1 [HINT, IntAct; PMID 25852190, 32707033]; VIL1 [HPRD, InnateDB, NetPath, SPIKE; PMID 17537734, 1557373]

Intercellular roles and location: intracellular, receptor
SIGNOR pathways: iCAF signaling in PDAC
NetPath pathways: Interleukin-2 (IL-2); Interleukin-4 (IL-4); Interleukin-7 (IL-7); Interleukin-9 (IL-9); Kit Receptor; Leptin; Oncostatin-M (OSM); T Cell Receptor (TCR)
SignaLink pathways: Innate immune pathways; JAK/STAT; T-cell receptor

Target: JAK3
Identifier: P52333
Protein name: Tyrosine-protein kinase JAK3